References for The Tubby-related Protein 3 (TULP3) Family (TC 8.A.250)
============================================================

Reddy Palicharla, V. and S. Mukhopadhyay. (2024). Molecular and structural perspectives on protein trafficking to the primary cilium membrane. Biochem Soc Trans 52: 1473-1487.
Santagata, S., T.J. Boggon, C.L. Baird, C.A. Gomez, J. Zhao, W.S. Shan, D.G. Myszka, and L. Shapiro. (2001). G-protein signaling through tubby proteins. Science 292: 2041-2050.